MNXR108242: gallate:oxygen 3,4-oxidoreductase (decyclizing)

Reaction: 2-oxo-2H-pyran-4,6-dicarboxylate + H(+) + H2O = 3,4,5-trihydroxybenzoate + O2
Mass and charge balanced.
EC numbers: 1.13.11; 1.13.11.3 (protocatechuate 3,4-dioxygenase)

The same reaction in each source database:
- KEGG R03549 (gallate:oxygen 3,4-oxidoreductase (decyclizing)): Gallate + Oxygen <=> 2-Pyrone-4,6-dicarboxylate + H2O
- MetaCyc RXN-11861 (gallate 3,4-dioxygenase): gallate + dioxygen => 2-pyrone-4,6-dicarboxylate + H2O + H+
- ModelSEED rxn02532 (Gallate:oxygen 3,4-oxidoreductase (decyclizing); R03549; gallate 3,4-dioxygenase; gallate:oxygen 3,4-oxidoreductase (decyclizing)): O2 + Gallate = H2O + H+ + 2-Pyrone-4,6-dicarboxylate
